Curated chemical-gene interactions, Comparative Toxicogenomics Database
Organism: Homo sapiens

Effects on cell and tissue processes:
- [Hydrogen Peroxide affects lipid metabolic process] which results in increased abundance of the compound, in Myocytes, Cardiac, Cell Line, Transformed (PMID 35227738)

Compound: 2-methylbutanoic acid (MeSH C019475)
